MicroRNA (miRNA) biogenesis
MicroRNAs in Vascular Eye Diseases. Chi-Hsiu Liu, et al. Int J Mol Sci. 2020 Jan;21(2):649. PMC7014392, F1

MicroRNA (miRNA) biogenesis. This schematic diagram illustrates the canonical pathway of miRNA biogenesis. The miRNA gene is transcribed by RNA polymerase II (Poly II) to generate the primary miRNA (pri-miRNA) that forms hairpin structures. The long pri-miRNA is then processed by Drosha and DiGeorge syndrome critical region 8 (DGCR8) into the shorter precursor miRNA (pre-miRNA), which is then exported to the cytosol with the help of exportin-5. The pre-miRNA is further cleaved by Dicer and transactivation response element RNA-binding protein (TRBP), yielding the miRNA:miRNA* duplex molecule, which is loaded into argonaute (AGO) to unwind and form the functional RNA-induced silencing complex (RISC). The mature miRNA then binds to the seed sequences on the 3′ untranslated region (3′UTR) of the target mRNA, leading to its translation repression or cleavage and thereby degradation.

Possible Homo sapiens genes, matched automatically to the figure's text: DGCR8, DROSHA, DICER1, FBXW7, SCPEP1
